N/A, Parent compound is converted to the reactive metabolite and forms free radicals leading to oxidation of heme iron(II) in hemoglobin to iron(III) leads to Altered regulation, Alpha hemoglobin
Key event relationship 242, AOP-Wiki
Upstream event: N/A, Parent compound is converted to the reactive metabolite and forms free radicals leading to oxidation of heme iron(II) in hemoglobin to iron(III)
Downstream event: Altered regulation, Alpha hemoglobin

Part of:
- Oxidation of iron in hemoglobin leading to hematotoxicity (AOP 31)